Reaction: FKBP38 + mTOR_Raptor_PRAS40 <-> mTOR_Raptor_PRAS40_FKBP38 (SABIO-RK)

Homo sapiens: enzyme, MTOR (P42345), RPTOR (Q8N122), AKT1S1 (Q96B36), FKBP8 (Q14318), FKBP8 (Q14318), MTOR (P42345), RPTOR (Q8N122), AKT1S1 (Q96B36). Source: Quantification of the effect of amino acids on an integrated mTOR and insulin signaling pathway (PMID 19756306).
  mTOR_Raptor_PRAS40 + FKBP38 => mTOR_Raptor_PRAS40_FKBP38